Phox2a (MGI:MGI:106633)
GO-CAM causal activity model. Organism: Mus musculus.

Annotated activities:
- Phox2a has DNA-binding transcription activator activity, RNA polymerase II-specific [direct assay: PMID 32094113]
- Phox2a acts causally upstream of or within somatic motor neuron differentiation (occurs in trochlear nerve; results in acquisition of features of motor neuron) [mutant phenotype: PMID 16319924]
- Phox2a acts causally upstream of or within locus ceruleus development [mutant phenotype: PMID 21068058]
- Phox2a acts causally upstream of or within locus ceruleus development (results in development of locus coeruleus) [mutant phenotype: PMID 9115735]
- Phox2a acts causally upstream of or within noradrenergic neuron differentiation [mutant phenotype: PMID 21068058]
- Phox2a acts causally upstream of or within regulation of respiratory gaseous exchange [mutant phenotype: PMID 17218061]
- Phox2a acts causally upstream of or within regulation of transcription by RNA polymerase II [direct assay: PMID 32094113]
- Phox2a acts causally upstream of or within midbrain development [mutant phenotype: PMID 21752929]
- Phox2a acts causally upstream of or within sympathetic nervous system development (results in development of sympathetic ganglion) [mutant phenotype: PMID 9115735]
- Phox2a acts causally upstream of or within parasympathetic nervous system development (results in development of parasympathetic nervous system) [mutant phenotype: PMID 9115735]
- Phox2a acts causally upstream of or within somatic motor neuron differentiation (occurs in oculomotor nerve; results in acquisition of features of motor neuron) [mutant phenotype: PMID 16319924]
- Phox2a has protein binding; input Zc4h2 [physical interaction: PMID 32094113]
- Phox2a has sequence-specific double-stranded DNA binding [sequence orthology: PMID 32094113]
Other statements:
- Phox2a (located in nucleus) [direct assay: PMID 18076286]